# Peroxisome - Homo sapiens (human)
KEGG pathway hsa04146
Organism: Homo sapiens (human) (Eukaryotes > Animals > Mammals > Primates)
Class: Cellular Processes > Transport and catabolism

Peroxisomes are essential organelles that play a key role in redox signalling and lipid homeostasis. They contribute to many crucial metabolic processes such as fatty acid oxidation, biosynthesis of ether lipids and free radical detoxification. The biogenesis of peroxisomes starts with the early peroxins PEX3, PEX16 and PEX19 and proceeds via several steps. The import of membrane proteins into peroxisomes needs PEX19 for recognition, targeting and insertion via docking at PEX3. Matrix proteins in the cytosol are recognized by peroxisomal targeting signals (PTS) and transported to the docking complex at the peroxisomal membrane. Peroxisomes' deficiencies lead to severe and often fatal inherited peroxisomal disorders (PD). PDs are usually classified in two groups. The first group is disorders of peroxisome biogenesis which include Zellweger syndrome, and the second group is single peroxisomal enzyme deficiencies.

[Interactions and regulation]
  Key: -> activation, -| inhibition, => induced expression, =| repressed expression, --- binding, -+- dissociation, ..> indirect effect, -/- lost interaction, ... state change.
  PEX1 is linked to PEX6 (relation type not given)
  PEX6 is linked to PEX26 (relation type not given)
  PEX7 is linked to PEX5L/PEX5 (relation type not given)
  PEX5L/PEX5 is linked to PEX14 (relation type not given)
  PEX13 is linked to PEX14 (relation type not given)

[Genes]
  ACOT8 (10005): acyl-CoA thioesterase 8 [K11992; EC 3.1.2.27]
  ECI2 (10455): enoyl-CoA delta isomerase 2 [K13239; EC 5.3.3.8]
  SLC25A17 (10478): solute carrier family 25 member 17 [K13354]
  PMVK (10654): phosphomevalonate kinase [K13273; EC 2.7.4.2]
  DHRS4 (10901): dehydrogenase/reductase 4 [K11147; EC 1.1.-.-]
  SLC27A2 (11001): solute carrier family 27 member 2 [K08746; EC 6.2.1.-, 6.2.1.3]
  PXMP4 (11264): peroxisomal membrane protein 4 [K13350]
  CRAT (1384): carnitine O-acetyltransferase [K00624; EC 2.3.1.7]
  DAO (1610): D-amino acid oxidase [K00273; EC 1.4.3.3]
  AGXT (189): alanine--glyoxylate aminotransferase [K00830; EC 2.6.1.44, 2.6.1.45, 2.6.1.51]
  ECH1 (1891): enoyl-CoA hydratase 1 [K12663; EC 5.3.3.21]
  EHHADH (1962): enoyl-CoA hydratase and 3-hydroxyacyl CoA dehydrogenase [K07514; EC 4.2.1.17, 1.1.1.35, 5.3.3.8]
  PAOX (196743): polyamine oxidase [K00308; EC 1.5.3.13]
  EPHX2 (2053): epoxide hydrolase 2 [K08726; EC 3.3.2.10, 3.1.3.76]
  ABCD1 (215): ATP binding cassette subfamily D member 1 [K05675; EC 7.6.2.4]
  ACSL1 (2180): acyl-CoA synthetase long chain family member 1 [K01897; EC 6.2.1.3]
  ACSL3 (2181): acyl-CoA synthetase long chain family member 3 [K01897; EC 6.2.1.3]
  ACSL4 (2182): acyl-CoA synthetase long chain family member 4 [K01897; EC 6.2.1.3]
  ABCD2 (225): ATP binding cassette subfamily D member 2 [K05676; EC 7.6.2.4]
  ACSL6 (23305): acyl-CoA synthetase long chain family member 6 [K01897; EC 6.2.1.3]
  MLYCD (23417): malonyl-CoA decarboxylase [K01578; EC 4.1.1.9]
  AMACR (23600): alpha-methylacyl-CoA racemase [K01796; EC 5.1.99.4]
  MPV17L (255027): MPV17 mitochondrial inner membrane protein like [K13349]
  PRDX5 (25824): peroxiredoxin 5 [K11187; EC 1.11.1.24]
  NUDT13 (25961): nudix hydrolase 13 [K03426; EC 3.6.1.22]
  HACL1 (26061): 2-hydroxyacyl-CoA lyase 1 [K12261; EC 4.1.2.63]
  DECR2 (26063): 2,4-dienoyl-CoA reductase 2 [K13237; EC 1.3.1.124]
  NUDT7 (283927): nudix hydrolase 7 [K17879; EC 3.6.1.77]
  ACAA1 (30): acetyl-CoA acyltransferase 1 [K07513; EC 2.3.1.16]
  HMGCL (3155): 3-hydroxy-3-methylglutaryl-CoA lyase [K01640; EC 4.1.3.4]
  HSD17B4 (3295): hydroxysteroid 17-beta dehydrogenase 4 [K12405; EC 1.1.1.-, 4.2.1.107, 4.2.1.119]
  IDH1 (3417): isocitrate dehydrogenase (NADP(+)) 1 [K00031; EC 1.1.1.42]
  IDH2 (3418): isocitrate dehydrogenase (NADP(+)) 2 [K00031; EC 1.1.1.42]
  GSTK1 (373156): glutathione S-transferase kappa 1 [K13299; EC 2.5.1.18]
  NUDT19 (390916): nudix hydrolase 19 [K13355; EC 3.6.1.77]
  MPV17 (4358): mitochondrial inner membrane protein MPV17 [K13348]
  MVK (4598): mevalonate kinase [K00869; EC 2.7.1.36]
  NOS2 (4843): nitric oxide synthase 2 [K13241; EC 1.14.13.39]
  PRDX1 (5052): peroxiredoxin 1 [K13279; EC 1.11.1.24]
  ACOX1 (51): acyl-CoA oxidase 1 [K00232; EC 1.3.3.6]
  HAO2 (51179): hydroxyacid oxidase 2 [K11517; EC 1.1.3.15]
  PIPOX (51268): pipecolic acid and sarcosine oxidase [K00306; EC 1.5.3.1, 1.5.3.7]
  PEX5L (51555): peroxisomal biogenesis factor 5 like [K13342]
  ACSL5 (51703): acyl-CoA synthetase long chain family member 5 [K01897; EC 6.2.1.3]
  PEX1 (5189): peroxisomal biogenesis factor 1 [K13338; EC 3.6.4.-]
  PEX6 (5190): peroxisomal biogenesis factor 6 [K13339; EC 3.6.4.-]
  PEX7 (5191): peroxisomal biogenesis factor 7 [K13341]
  PEX10 (5192): peroxisomal biogenesis factor 10 [K13346; EC 2.3.2.27]
  PEX12 (5193): peroxisomal biogenesis factor 12 [K13345]
  PEX13 (5194): peroxisomal biogenesis factor 13 [K13344]
  PEX14 (5195): peroxisomal biogenesis factor 14 [K13343]
  PHYH (5264): phytanoyl-CoA 2-hydroxylase [K00477; EC 1.14.11.18]
  HAO1 (54363): hydroxyacid oxidase 1 [K11517; EC 1.1.3.15]
  HMGCLL1 (54511): 3-hydroxy-3-methylglutaryl-CoA lyase like 1 [K01640; EC 4.1.3.4]
  CROT (54677): carnitine O-octanoyltransferase [K05940; EC 2.3.1.137]
  PEX26 (55670): peroxisomal biogenesis factor 26 [K13340]
  FAR2 (55711): fatty acyl-CoA reductase 2 [K13356; EC 1.2.1.84]
  PECR (55825): peroxisomal trans-2-enoyl-CoA reductase [K07753; EC 1.3.1.38]
  BAAT (570): bile acid-CoA:amino acid N-acyltransferase [K00659; EC 2.3.1.65, 3.1.2.27, 3.1.2.2]
  PEX19 (5824): peroxisomal biogenesis factor 19 [K13337]
  ABCD3 (5825): ATP binding cassette subfamily D member 3 [K05677; EC 7.6.2.4]
  ABCD4 (5826): ATP binding cassette subfamily D member 4 [K05678; EC 7.6.2.8]
  PXMP2 (5827): peroxisomal membrane protein 2 [K13347]
  PEX2 (5828): peroxisomal biogenesis factor 2 [K06664; EC 2.3.2.27, 2.3.2.36]
  PEX5 (5830): peroxisomal biogenesis factor 5 [K13342]
  SCP2 (6342): sterol carrier protein 2 [K08764; EC 2.3.1.176]
  SOD1 (6647): superoxide dismutase 1 [K04565; EC 1.15.1.1]
  SOD2 (6648): superoxide dismutase 2 [K04564; EC 1.15.1.1]
  XDH (7498): xanthine dehydrogenase [K00106; EC 1.17.1.4, 1.17.3.2]
  ACOX2 (8309): acyl-CoA oxidase 2 [K10214; EC 1.17.99.3]
  ACOX3 (8310): acyl-CoA oxidase 3, pristanoyl [K00232; EC 1.3.3.6]
  NUDT12 (83594): nudix hydrolase 12 [K03426; EC 3.6.1.22]
  FAR1 (84188): fatty acyl-CoA reductase 1 [K13356; EC 1.2.1.84]
  GNPAT (8443): glyceronephosphate O-acyltransferase [K00649; EC 2.3.1.42]
  CAT (847): catalase [K03781; EC 1.11.1.6]
  MPV17L2 (84769): MPV17 mitochondrial inner membrane protein like 2 [K13348]
  PEX3 (8504): peroxisomal biogenesis factor 3 [K13336]
  DDO (8528): D-aspartate oxidase [K00272; EC 1.4.3.1]
  AGPS (8540): alkylglycerone phosphate synthase [K00803; EC 2.5.1.26]
  PEX11B (8799): peroxisomal biogenesis factor 11 beta [K13352]
  PEX11A (8800): peroxisomal biogenesis factor 11 alpha [K13351]
  PEX11G (92960): peroxisomal biogenesis factor 11 gamma [K13353]
  PEX16 (9409): peroxisomal biogenesis factor 16 [K13335]

[Drugs]
  Allopurinol (JP18/USP/INN); Febuxostat (JP18/USAN/INN); Oxypurinol (USAN); Amflutizole (USAN/INN); Tisopurine (INN); Enasidenib (USAN/INN); Enasidenib mesylate (USAN); Febuxostat hydrate (JAN); Ivosidenib (JAN/USAN/INN); Tofersen (JAN/USAN/INN); Vorasidenib (USAN/INN); Vorasidenib citrate (USAN); Lumasiran (USAN/INN); Lumasiran sodium; Elivaldogene autotemcel (USAN/INN); Olutasidenib (USAN/INN); Crelosidenib (USAN); Crelosidenib gentisate (USAN)

[Related pathways]
  Fatty acid degradation; Primary bile acid biosynthesis; Purine metabolism; Glycerophospholipid metabolism; Ether lipid metabolism; Retinol metabolism; Terpenoid backbone biosynthesis; PPAR signaling pathway

[References]
  Wanders RJ and Waterham HR. Peroxisomal disorders: the single peroxisomal enzyme deficiencies. Biochim Biophys Acta 1763:1707-20 (2006) doi:10.1016/j.bbamcr.2006.08.010
  Steinberg SJ et al. Peroxisome biogenesis disorders. Biochim Biophys Acta 1763:1733-48 (2006) doi:10.1016/j.bbamcr.2006.09.010
  Rottensteiner H and Theodoulou FL. The ins and outs of peroxisomes: co-ordination of membrane transport and peroxisomal metabolism. Biochim Biophys Acta 1763:1527-40 (2006) doi:10.1016/j.bbamcr.2006.08.012
  Iida R et al. Human Mpv17-like protein is localized in peroxisomes and regulates expression of antioxidant enzymes. Biochem Biophys Res Commun 344:948-54 (2006) doi:10.1016/j.bbrc.2006.04.008
